MetaCyc pathway: superpathway of guanosine nucleotides de novo biosynthesis I

6 reactions in ModelSEED biochemistry, ordered through shared intermediates.

1. rxn00237 | ATP:GDP phosphotransferase | ATP + GDP <=> ADP + GTP | EC 2.7.4.6; dG'0 -0.0 +/- 0.0 kcal/mol (openTECR)
2. rxn00834 | IMP:NAD+ oxidoreductase | H2O + NAD + IMP <=> NADH + H+ + XMP | EC 1.1.1.205
3. rxn00917 | Xanthosine-5'-phosphate:L-glutamine amido-ligase (AMP-forming) | H2O + ATP + L-Glutamine + XMP => PPi + AMP + L-Glutamate + 2 H+ + GMP | EC 6.3.5.2
4. rxn00239 | ATP:GMP phosphotransferase | ATP + GMP <=> ADP + GDP | EC 2.7.4.8; dG'0 -0.6 +/- 0.7 kcal/mol (openTECR)
5. rxn01353 | ATP:dGDP phosphotransferase | ATP + dGDP <=> ADP + dGTP | EC 2.7.4.6; dG'0 -0.3 +/- 1.5 kcal/mol (dGPredictor)
6. rxn19771 | GDPREDUCT-RXN.c | H2O + dGDP + Ox-Thioredoxin <=> GDP + Red-Thioredoxin | EC 1.17.4.1

Classes: Purine Nucleotide De Novo Biosynthesis; Purine Nucleotide Biosynthesis; Nucleoside and Nucleotide Biosynthesis

Contained in: superpathway of guanosine nucleotides de novo biosynthesis II; superpathway of purine nucleotides de novo biosynthesis I; superpathway of purine nucleotides de novo biosynthesis II; superpathway of histidine, purine, and pyrimidine biosynthesis

Contains: guanosine deoxyribonucleotides de novo biosynthesis I; guanosine ribonucleotides de novo biosynthesis